Reaction: S-adenosyl-L-methionine:protein-L-histidine N-tele-methyltransferase
KEGG reaction R02627

[Equation]
S-Adenosyl-L-methionine + Protein histidine <=> S-Adenosyl-L-homocysteine + Protein N(tau)-methyl-L-histidine

[Compounds]
- S-Adenosyl-L-methionine (C00019, C15H22N6O5S)
- S-Adenosyl-L-homocysteine (C00021, C14H20N6O5S)
- Protein histidine (C00615, C7H8N4O2R2)
- Protein N(tau)-methyl-L-histidine (C04087, C8H10N4O2R2)

[Substrate-product pairs]
- S-Adenosyl-L-methionine / S-Adenosyl-L-homocysteine (RC00003)
- Protein histidine / Protein N(tau)-methyl-L-histidine (RC00655)

[Enzymes]
- protein-histidine N-methyltransferase (EC 2.1.1.85)

[Cross-references]
- RHEA: 19372
